iIS312_Amastigote: *Methionine Metabolism
Organism: Trypanosoma cruzi Dm28c
4 reactions and 6 genes.

- 1 2 dihydroxy 3 keto 5 methylthiopentene + O2 => 2-keto-4-methylthiobutyrate + Formate in the cytosol. 1 2 dihydroxy 3 keto 5 methylthiopentene dioxygenase  2 keto 4 methylthiobutyrate, encoded by TCDM_02425 or TCDM_08011.
- S-Adenosyl-L-homocysteine + H2O <=> Adenosine + L-Homocysteine in the cytosol. Adenosylhomocysteinase (EC 3.3.1.1), encoded by TCDM_07587.
- ATP C10H12N5O13P3 + H2O + L-Methionine => S-Adenosyl-L-methionine + Phosphate + Diphosphate in the cytosol. Methionine adenosyltransferase (EC 2.5.1.6), encoded by TCDM_02068.
- S-Adenosyl-L-methionine + H+ => S-Adenosylmethioninamine + CO2 in the cytosol. Adenosylmethionine decarboxylase (EC 4.1.1.50), encoded by TCDM_02113 or TCDM_02116.